Reaction: beta-D-Fructose 6-phosphate + D-Glyceraldehyde 3-phosphate <-> D-Xylulose 5-phosphate + D-Erythrose 4-phosphate (SABIO-RK)